Glycan: (Gal)6 (GlcNAc)7 (Man)3
KEGG glycan G11875

Properties
Mass: 2899.7
Composition: (Gal)6 (GlcNAc)7 (Man)3

Cross-references
CCSD
GlyTouCan: G94241OT
JCGGDB: JCGG-STR015727
